EC 3.4.21.70: Pancreatic endopeptidase E (BRENDA)
Reaction: Preferential cleavage: Ala-/-. Does not hydrolyse elastin
Class: Hydrolases > Acting on peptide bonds (peptidases) > Serine endopeptidases
Synonyms: CBPP, Cholesterol-binding pancreatic proteinase, Cholesterol-binding proteinase, Cholesterol-binding serine proteinase, pancreatic endopeptidase E, Pancreatic protease E, Pancreatic proteinase E, PEE, Proteinase, cholesterol-binding serine, Proteinase, E, Proteinase, pancreas E

Mallory, P.A.; Travis, J. Human pancreatic enzymes: purification and characterization of a nonelastolytic enzyme, protease E. resembling elastase (1975), Biochemistry, 14, 722-730.
Organisms: Homo sapiens
Substrates and products: Carboxybenzoyl-L-alanine 4-nitrophenyl ester + H2O -> Carboxybenzoyl-L-alanine + 4-nitrophenol; casein + H2O -> hydrolyzed casein; Hemoglobin + H2O -> Hydrolyzed hemoglobin; no activity with: benzoyl-L-arginine ethyl ester, tosyl-L-arginine methyl ester; no elastolytic activity; Tert-Butyloxycarbonyl-L-alanine 4-nitrophenyl ester + H2O -> Tert-Butyloxycarbonyl-L-alanine + 4-nitrophenol
Inhibitors (-): Acetyl-Ala-Ala-Ala-AlaCH2Cl; Acetyl-Ala-Ala-AlaCH2Cl; Acetyl-Ala-Ala-Phe-AlaCH2Cl; Acetyl-Ala-Ala-Pro-AlaCH2Cl; Carboxybenzoyl-Gly-Leu-AlaCH2Cl; Human serum alpha1-antitrypsin (no inhibition by other naturally occuring inhibitors tested)
KM: 0.166 mM for tert-butyloxycarbonyl-L-alanine 4-nitrophenyl ester
Source tissue: pancreas
Subunits: monomer (1 * 30500, human, SDS-PAGE)
Molecular weight: 30000 Da (human, gel filtration); 30500 Da (1 * 30500, human, SDS-PAGE)
pH optimum: 7.7-9.5 (casein)
pH stability: 4-8 (24°C, dilute solution of protein concentration of less than 0.4 mg/ml, stable for 3 months, unstable below pH 4.0)
Stability: Rapid autolysis at protein concentrations above 0.4 mg/ml, stable below
Storage: 24°C, dilute solution of protein concentration of less than 0.4 mg/ml, pH 4.0-8.0, stable for 3 months

Shen, W.; Fletcher, T.S.; Largman, C. Primary structure of human pancreatic protease E determined by sequence analysis of the cloned mRNA (1987), Biochemistry, 26, 3447-3452.
Organisms: Homo sapiens
Source tissue: pancreas
Molecular weight: primary structure determined by sequence analysis of cloned mRNA

Kobayashi, R.; Kobayashi, Y.; Hirs, C.H.W. The specificity of porcine pancreatic protease E (1981), J. Biol. Chem., 256, 2460-2465.
Organisms: Sus scrofa
Natural substrates and products: the specificity is complementary to that of the chymotrypsins, this property may be physiologically significant
Substrates and products: Acetyl-tri-L-alanine methyl ester + H2O -> Acetyl-tri-L-alanine + methanol; Benzoyl-L-alanine methyl ester + H2O -> Benzoyl-L-alanine + methanol; Insulin A-chain + H2O -> Hydrolyzed insulin A-chain (enzyme acts on the carbonyl bonds of Ala8, Val10 and Ser12, with less extensive action at Ile2 or Val3, Ser9, Leu13, Tyr14, Glu15, and Tyr19); Insulin B-chain + H2O -> Hydrolyzed insulin B-chain (enzyme acts on the carbonyl bonds of Ser9, Val12, Ala14 and Val18 with less extensive action at Val2, Leu15, and Gly23, and minor cleavages at Leu6, Leu11, and Tyr16); pronounced selectivity for the carbonyl bonds of serine, threonine, alanine, and valine residues, with the latter most favoured; Succinyl-tri-L-alanine 4-nitroanilide + H2O -> Succinyl-tri-L-alanine + 4-nitroaniline
KM: 0.86 mM for Acetyl-tri-L-alanine methyl ester; 0.95 mM for Succinyl-tri-L-alanine 4-nitroanilide; 24 mM for Benzoyl-L-alanine methyl ester
kcat: 6.3 s-1 for Benzoyl-L-alanine methyl ester; 7.5 s-1 for Succinyl-tri-L-alanine 4-nitroanilide; 59 s-1 for Acetyl-tri-L-alanine methyl ester
Source tissue: pancreas
Stability: Ca2+ at concentrations up to 0.4 M has no effect on stability; Loses up to 20% of activity when subjected at 0.2 mg protein/ml to lyophilization or freezing and thawing
Storage: 0°C, slow inactivation over a period of a month to a limiting value of around 75% of maximal activity, this decrease is most rapid at pH 3 and slowest at pH 9

Kobayashi, Y.; Kobayashi, R.; Hirs, C.H.W. Identification of zymogen E in a complex with bovine procarboxypeptidase A (1981), J. Biol. Chem., 256, 2466-2470.
Organisms: Bos taurus
Natural substrates and products: general functional significance in the digestion of proteins
Substrates and products: Acetyl-tri-L-alanine methyl ester + H2O -> Acetyl-tri-L-alanine + methanol
KM: 4.4 mM for Acetyl-tri-L-alanine methyl ester

Moulard, M.; Kerfelec, B.; Mallet, B.; Chapus, C. Identification of a procarboxypeptidase A-truncated protease E binary complex in human pancreatic juice (1989), FEBS Lett., 250, 166-170.
Organisms: Homo sapiens
Substrates and products: Acetyl-tri-L-alanine methyl ester + H2O -> Acetyl-tri-L-alanine + methanol
Source tissue: pancreas (truncated enzyme exists in pancreatic juice as a binary complex with procarboxypeptidase A)

Cambillau, C.; Kerfelec, B.; Sciaky, M.; Chapus, C. Subunit III of ruminant procarboxypeptidase A-S6 complexes and pancreatic proteases E. A new family of pancreatic serine endopeptidases? (1988), FEBS Lett., 232, 91-95.
Organisms: Bos taurus
Protein: subunit III of the bovine ternary complex of procarboxypeptidase A-S6 (BSIII), a defective serine endopeptidase-like protein, is highly homologous to human protease E, possibly BSIII is a truncated protease site

Sziegoleit, A. A novel proteinase from human pancreas (1984), Biochem. J., 219, 735-742.
Organisms: Homo sapiens
Substrates and products: Benzyloxycarbonylalanine 4-nitrophenyl ester + H2O -> Benzyloxycarbonylalanine + 4-nitrophenol; Chymotrypsin + H2O -> Hydrolyzed chymotrypsin; Elastase + H2O -> Hydrolyzd elastase; Glucagon + H2O -> ? (carbonyl bond of Ala is the favoured cleavage site); chromogenic substrates; Trypsin + H2O -> Hydrolyzed trypsin
Inhibitors (-): diisopropyl phosphofluoridate; phenylmethanesulfonyl fluoride
KM: 0.04706 mM for Benzyloxycarbonylalanine 4-nitrophenyl ester
Source tissue: pancreas
Subunits: monomer (1 * 28000, human, SDS-PAGE)
Molecular weight: 28000 Da (1 * 28000, human, SDS-PAGE)
pH optimum: 8.4 (benzyloxycarbonylalanine 4-nitrophenyl ester)
Temperature optimum: 41 °C (cleavage of benzyloxycarbonylalanine 4-nitrophenyl ester)
pH stability: relatively resistant towards acid, the activity decreases by 20% by incubation in 50 mM acetic acid and by 60% in 50 mM HCl, complete inactivation by treatment with 50 mM NaOH
Thermal stability: 56 °C (loss of activity within 5 min)
Storage: 22°C, 50 mM Tris/100 mM NaCl, pH 7.9, 15 mM NaN3, with or without 10 mM CaCl2, loss of approximately 8% of its esterolytic activity per week; 4°C, stable over months without loss of activity

Sziegoleit, A. Purification and characterization of a cholesterol-binding protein from human pancreas (1982), Biochem. J., 207, 573-582.
Organisms: Homo sapiens
Natural substrates and products: may fulfill a function as an intestinal lipoprotein
Source tissue: pancreas
Subunits: monomer (1 * 28000, human, SDS-PAGE); in the intestinal fluids the protein appears to be present in firm association with cholesterol, phospholipids, triacylglycerols and bile salts as macromolecular protein-lipid complex
Molecular weight: 28000 Da (human, gel filtration, analytical ultracentrifugation)

Chapus, C.; Kerfelec, B.; Dimicoli, J.L. Binding of terbium and of an elastase inhibitor to bovine pancreatic subunit III, an inactive protease E (1990), J. Biol. Chem., 265, 3726-3730.
Organisms: Bos taurus
Organism: bovine pancreatic subunit III, an inactive protease E

Pignol, D.; Granon, S.; Chapus, C.; Fontecilla-Camps, J.C. Crystallographic study of a cleaved, non-activatable form of porcine zymogen E (1995), J. Mol. Biol., 252, 20-24.
Organisms: Sus scrofa
Crystal structure: a cleaved non-activatable form of porcine zymogen E

Bieth, J.G. Pancreatic endopeptidase E (2004), Handbook of proteolytic enzymes (Barrett, A. J. , Rawlings, N. D. , Woessner, J. F. , eds. ) Academic Press, 2, 1510-1511.
Organisms: Bos taurus, Homo sapiens, Sus scrofa
Substrates and products: Ac-Ala-Ala-Ala-OMe + H2O -> ? [Homo sapiens, Sus scrofa, Bos taurus]; Suc-Ala-Ala-Ala-4-nitrophenylamide + H2O -> ? [Homo sapiens, Sus scrofa, Bos taurus]
Inhibitors (-): a series of acyl-peptidyl chloromethanes with Ala in P1 [Bos taurus, Homo sapiens, Sus scrofa]; plasma alpha1-proteinase inhibitor [Bos taurus, Homo sapiens, Sus scrofa]
Source tissue: pancreas [Homo sapiens]
Molecular weight: 35000 Da [Homo sapiens, Sus scrofa, Bos taurus]
pH optimum: 7.7-9.5 [Homo sapiens, Sus scrofa, Bos taurus]
pI: 4.8 [Homo sapiens, Sus scrofa, Bos taurus]
Crystal structure: subunit III, a truncated form of PEE [Sus scrofa, Bos taurus]
Names used: pancreatic endopeptidase E [Homo sapiens, Sus scrofa, Bos taurus]; PEE [Homo sapiens, Sus scrofa, Bos taurus]